Metastasis suppressor function of TRAIL-R in mice- implications for TRAIL-based therapy in humans?
Metastasis suppressor function of TRAIL-R in mice- implications for TRAIL-based therapy in humans?. Anne Grosse-Wilde, et al. Cancer Res. ;68(15):6035-6037. PMC2665198, F1

Primary skin carcinomas are initially resistant to TRAIL (R), but become sensitized (S) by detachment. Activated NK cells expressing TRAIL are the likely effector cells that kill detached carcinoma cells via TRAIL-R-mediated apoptosis. Detached carcinoma cells not expressing functional TRAIL-R are resistant to TRAIL induced apoptosis, which enhances their metastatic ability. The TRAIL system could generate selection pressure during metastasis to develop TRAIL resistance, either through mutations or downregulation of TRAIL-R or other components of the TRAIL apoptosis pathway, which could have a negative impact towards TRAIL-based therapy of established metastases.TRAIL-R expression inhibits metastasis formation of skin carcinomas by mediating TRAIL-induced apoptosis induced in detached skin carcinoma cells. Cell lines from primary skin carcinomas are resistant to TRAIL (RS), but detachment of WT skin carcinoma cells leads to sensitization of those cells to TRAIL by detachment (S). Activated NK cells express TRAIL, have been shown to mediate anti-tumor effects of TRAIL, and are likely to be the effector cells killing detached skin carcinoma cells via TRAIL-R-mediated apoptosis. This could potentially lead to selection pressure resulting in TRAIL resistance (RR) in detached, early metastasizing cells, either through irreversible mutations or downregulation of essential signaling components of the apoptosis-inducing TRAIL/TRAIL-R pathway.
